Organism: Mycoplana ramosa (Mycoplana bullata)

Member: Acetylpolyamine amidohydrolase, gene aphA, UniProt Q48935, EC 3.5.1.-, 3.5.1.62, 3.5.1.48
  N-acetylputrescine + H2O = putrescine + acetate [RHEA:23412] PMID:3207420, PMID:8824626
  N-acetylcadaverine + H2O = cadaverine + acetate [RHEA:51892] PMID:3207420, PMID:8824626
  N(1)-acetylspermine + H2O = spermine + acetate [RHEA:51896] PMID:3207420, PMID:8824626
  N(1)-acetylspermidine + H2O = spermidine + acetate [RHEA:51900] PMID:3207420, PMID:8824626
  N(8)-acetylspermidine + H2O = spermidine + acetate [RHEA:23928] PMID:3207420, PMID:8824626
  Cofactors: Zn(2+)
  Regulation: Zinc ions inhibit enzyme activity in a dose-dependent manner (PubMed:8824626). Inhibited by KCl at concentrations above 10 mM (PubMed:21268586). Inhibited by o-oxyquinoline in vitro, suggesting that it is a metalloprotein (PubMed:3207420). Inhibited by various substrate N(8)-acetylspermidine analogs bearing different metal-binding groups such as trifluoromethylketone, thiol, or hydroxamate, and by hydroxamate analogs of short-chain acetyldiamines (PubMed:26200446).
  Evidence for the pathway: curator inference (PMID:8824626)

Pathway: Amine and polyamine metabolism in Mycoplana ramosa (Mycoplana bullata).
